Glycan: (Gal)7 (GlcNAc)9 (LFuc)1 (Man)3 (Neu5Ac)4
KEGG glycan G03673

## Properties
  Mass: 4779.4
  Composition: (Gal)7 (GlcNAc)9 (LFuc)1 (Man)3 (Neu5Ac)4

## Cross-references
  CCSD
  GlyTouCan: G62145FH
  JCGGDB: JCGG-STR010350
